Pharmacological Properties of 4′, 5, 7-Trihydroxyflavone (Apigenin) and Its Impact on Cell Signaling Pathways
Pharmacological Properties of 4′, 5, 7-Trihydroxyflavone (Apigenin) and Its Impact on Cell Signaling Pathways. Rameesha Abid, et al. Molecules. 2022 Jul;27(13):4304. PMC9267958, F5

Inhibition of ERK/MAPK pathway by apigenin.

Possible Homo sapiens genes, matched automatically to the figure's text: TLR4, GRB2, EGF
Possible Mus musculus genes, matched automatically to the figure's text: Tlr4, Myc, Grb2, Egf, ras
